Level of organisation: Cellular
Cell type: eukaryotic cell
Component: process cholesterol biosynthetic process (GO:0006695), action increased
Upstream events: Increased, Sterol Regulatory Element Binding Protein 2 (SREBP2) protein expression
Downstream events: Increased, plasma low-density lipoprotein (LDL) cholesterol
Taxa (evidence): mammals (high)
Life stages: All life stages (moderate)
Sex: Unspecific (high)

Name: Increased, cholesterol synthesis enzymes
Key event 2270, AOP-Wiki

Part of:
- Activation, Pregnane-X receptor, NR1I2 leads to increased plasma low-density lipoprotein (LDL) cholesterol via increased cholesterol synthesis (AOP 545, as key event)

How it works:
Cholesterol has a variety of roles in organisms, including as a cellular membrane component that helps maintain structure and fluidity, and a precursor for steroid hormones (Sakakura et al. 2001; Horton et al. 2003; Howe et al. 2017). The cholesterol synthesis pathway involves a number of precursor molecules and enzymes (Sakakura et al. 2001; Itkonen et al. 2023).
Table 1: List of cholesterol synthesis enzymes with identifier of enzyme (Uniprot, 2024).
Enzyme | Identifier
Hydroxymethylglutaryl-CoA synthase | EC:2.3.3.10
Hydroxymethylglutaryl-CoA reductase | EC:1.1.1.34
Mevalonate kinase | EC:2.7.1.36
Phosphomevalonate kinase | EC:2.7.4.2
Diphosphomevalonate decarboxylase | EC:4.1.1.33
Isopentenyl-diphosphate Delta-isomerase | EC:5.3.3.2
Geranylgeranyl diphosphate synthase | EC 2.5.1.29
(2E,6E)-farnesyl diphosphate synthase | EC:2.5.1.10
Squalene synthase | EC:2.5.1.21
Squalene monooxygenase | EC:1.14.14.17
Lanosterol synthase | EC:5.4.99.7
Sterol 14alpha-demethylase | EC:1.14.14.154
Delta(7)-sterol 5(6)-desaturase | EC:1.14.19.20
7-dehydrocholesterol reductase | EC:1.3.1.21

How it is measured or detected:
Real time PCR can be used to measure transcript abundance of genes for cholesterol synthesis enzymes, which is an indirect – and only semi-quantitative indicator of protein abundance. Protein levels for cholesterol synthesis enzymes can be measured via Western blotting or enzyme immunoassay. Overall assessment for the rate of cholesterol synthesis can be done by stable isotope labeling techniques (deuterium oxide (2H2O) preferred) and measuring the incorporation of deuterium into new cholesterol (Previs et al. 2011). Focus can also be placed on the rate-limiting step where HMG CoA is converted to Mevalonate by HMG CoA Reductase (Itkonen et al. 2023).

Taxonomic applicability:
Life Stage: All life stages.
Sex: Applies to both males and females.
Taxonomic: Primarily studied in humans and laboratory rodents.

References:
Horton, J.D., Shah, N.A., Warrington, J.A., Anderson, N.N., Park, S.W., Brown, M.S., and Goldstein, J.L. 2003. Combined analysis of oligonucleotide microarray data from transgenic and knockout mice identifies direct SREBP target genes. Proceedings of the National Academy of Sciences 100(21): 12027–12032.
Howe, V., Sharpe, L.J., Prabhu, A.V., and Brown, A.J. 2017. New insights into cellular cholesterol acquisition: promoter analysis of human HMGCR and SQLE, two key control enzymes in cholesterol synthesis. Biochim Biophys Acta 1862: 647–657.
Itkonen, A., Hakkola, J., and Rysa, J. 2023. Adverse outcome pathway for pregnane X receptor‑induced hypercholesterolemia. Archives of Toxicology 97: 2861–2877.
Karpale, M. Karajamaki, A.J., Kummu, O., Gylling, H., Hyotylainen, T., Oresic, M., Tolonen, A., Hautajarvi, H., Savolainen, M.J., Ala-Korpela, M., Hukkanen, J., and Hakkola, J. 2021. Activation of pregnane X receptor induces atherogenic lipids and PCSK9 by a SREBP2-mediated mechanism. British Journal of Pharmacology 178: 2461–2481.
Previs, S.F., Mahsut, A., Kulick, A., Dunn, K., Andrews-Kelly, G., Johnson, C., Bhat, G., Herath, K., Miller, P.L., Wang, S.-P., Azer, K., Xu, J., Johns, D.G., Hubbard, B.K., and Roddy, T.P. 2011. Quantifying cholesterol synthesis in vivo using 2H2O: enabling back-to-back studies in the same subject. Journal of Lipid Research 52: 1420-1428.
Sakakura, Y., Shimano, H., Sone, H., Takahashi, A., Inoue, N., Toyshima, H., Suzuki, S. and Yamada, N. 2001. Sterol regulatory element-binding proteins induce an entire pathway of cholesterol synthesis. Biochemical and Biophysical Research Communications 286: 176–183.
The UniProt Consortium. UniProt: the Universal Protein Knowledgebase in 2024. https://www.uniprot.org/ Accessed December 2024.
NOTE: Italics indicate edits from John Frisch December 2024.